Trimedoxime
Mus musculus, Comparative Toxicogenomics Database, MeSH D014289

Interactions in context:
- [asoxime chloride co-treated with Trimedoxime] inhibits the reaction [VX-agent results in decreased activity of ACHE protein] (PMID 22013137)
- Trimedoxime inhibits the reaction [Dichlorvos results in decreased activity of ACHE protein] (PMID 15679473)
- Trimedoxime inhibits the reaction [heptenophos results in decreased activity of ACHE protein] (PMID 15679473)
- Trimedoxime inhibits the reaction [malaoxon results in decreased activity of ACHE protein] (PMID 20406208)
- Trimedoxime inhibits the reaction [VX-agent results in decreased activity of ACHE protein] (PMID 22013137)
